Microbial Pigments: Major Groups and Industrial Applications
Microbial Pigments: Major Groups and Industrial Applications. João Vitor de Oliveira Barreto, et al. Microorganisms. 2023 Dec;11(12). PMC10745774, F17

Simplified schematic diagram of biosynthetic pathways of melanins based on [129]
